# PTPRD
Organism: Homo sapiens
Modification: phosphorylation
Protein name: Receptor-type tyrosine-protein phosphatase delta

Substrates and sites (the sources may list a subunit or partner of the modifying enzyme):
1. STAT3: Tyr705 [SIGNOR; PMID 19478061]